THAP10 (Homo sapiens): relations recorded in Comparative Toxicogenomics Database

THAP10 is affected by 2-methylcholine [PMID 21179406]; acrylamide [PMID 32763439]; aflatoxin B1 [PMID 20106945, 22100608, 27153756]; all-trans-retinoic acid [PMID 33167477]; aristolochic acid A [PMID 33212167]; atrazine [PMID 22378314]; benzo[a]pyrene [PMID 20106945, 21632981, 22316170]; benzo[a]pyrene diol epoxide I [PMID 19150397]; benzo[e]pyrene [PMID 30157460]; cisplatin [PMID 19561079]; cyclosporin A [PMID 20106945, 27989131]; ethyl methanesulfonate [PMID 23649840]; formaldehyde [PMID 23649840]; methapyrilene [PMID 30157460]; methyl methanesulfonate [PMID 23649840]; nickel atom [PMID 24768652, 25583101]; quercetin [PMID 21632981]; sunitinib [PMID 31533062]; valproic acid [PMID 24935251, 25979313, 29154799].